hsa-miR-6070
Homo sapiens, miRTarBase

Content: experimentally tested microRNA to target interactions; genes are those of the organism named

Weak evidence from HITS-CLIP, PMID 19536157 (2):
TGFBI, TFRC

Weak evidence from HITS-CLIP, PMID 23824327 (3):
ALG9 EXOSC10 PANK1

Weak evidence from PAR-CLIP, PMID 21572407 (2):
EN2 TPRG1L

Weak evidence from PAR-CLIP, PMID 22012620 (1):
IPO9

Weak evidence from PAR-CLIP, PMID 23592263 (2):
- SORCS2 (sortilin related VPS10 domain containing receptor 2)
- YAE1 (YAE1 maturation factor of ABCE1)

Weak evidence from PAR-CLIP, PMID 26701625 (2):
- OAZ1 (ornithine decarboxylase antizyme 1)
- SOCS7 (suppressor of cytokine signaling 7)

Weak evidence from PAR-CLIP, PMID 27292025 (1):
- ERCC1 (ERCC excision repair 1, endonuclease non-catalytic subunit)
